Nitrogen Metabolism in Escherichia coli W
Subsystem of iECW_1372, a genome-scale metabolic model of Escherichia coli W. It holds 13 reactions and 16 genes.

1. 4-(2-Aminoethyl)-1,2-benzenediol:oxygen oxidoreductase(deaminating)(flavin-containing) (42A12BOOXpp), EC 1.4.3.4, 1.4.9.2, 1.4.3.21, 1.4.99.4
   Dopamine + H2O + O2 -> 3,4-Dihydroxyphenylacetaldehyde + Hydrogen peroxide + Ammonium  (periplasm)
   Genes: tynA [ECW_m1520]

2. Allantoinase (ALLTN), EC 3.5.2.5
   Allantoin + H2O -> Allantoate + H+  (cytosol)
   Genes: allB [ECW_m0583]

3. Cyanate aminohydrolase (CYNTAH), EC 4.2.1.104
   Cyanate + 3 H+ + Bicarbonate -> 2 CO2 + Ammonium  (cytosol)
   Genes: cynS [ECW_m0418]

4. Nitrate reductase (Ubiquinol-8) (NO3R1bpp)
   Nitrate [periplasm] + Ubiquinol-8 [cytosol] -> H2O [periplasm] + Nitrite [periplasm] + Ubiquinone-8 [cytosol]
   Genes: (napB [ECW_m2403] and napA [ECW_m2406]) and napC [ECW_m2402] and napG [ECW_m2405] and napH [ECW_m2404]

5. Nitrite Reductase (Ubiquinole-8, periplasm) (NTRIR3pp)
   2 H+ [periplasm] + Nitrite [periplasm] + 3 Ubiquinol-8 [cytosol] -> 2 H2O [periplasm] + Ammonium [periplasm] + 3 Ubiquinone-8 [cytosol]
   Genes: nrfA [ECW_m4436] and nrfB [ECW_m4437] and nrfC [ECW_m4438] and nrfD [ECW_m4439]

6. Nitrite Reductase (Menaquinole-8, periplasm) (NTRIR4pp)
   2 H+ [periplasm] + 3 Menaquinol 8 [cytosol] + Nitrite [periplasm] -> 2 H2O [periplasm] + 3 Menaquinone 8 [cytosol] + Ammonium [periplasm]
   Genes: nrfA [ECW_m4436] and nrfB [ECW_m4437] and nrfC [ECW_m4438] and nrfD [ECW_m4439]

7. Nitrate reductase (Menaquinol-8) (periplasm) (NO3R2bpp), EC 1.7.99.4
   Menaquinol 8 [cytosol] + Nitrate [periplasm] -> H2O [periplasm] + Menaquinone 8 [cytosol] + Nitrite [periplasm]
   Genes: (napB [ECW_m2403] and napA [ECW_m2406]) and napC [ECW_m2402]

8. Nitric oxide dioxygenase (NODOx), EC 1.14.12.17
   Nicotinamide adenine dinucleotide - reduced + 2 Nitric oxide + 2 O2 -> H+ + Nicotinamide adenine dinucleotide + 2 Nitrate  (cytosol)
   Genes: hmp [ECW_m2778]

9. Nitric oxide dioxygenase (NODOy), EC 1.14.12.17
   Nicotinamide adenine dinucleotide phosphate - reduced + 2 Nitric oxide + 2 O2 -> H+ + Nicotinamide adenine dinucleotide phosphate + 2 Nitrate  (cytosol)
   Genes: hmp [ECW_m2778]

10. NADH:flavorubredoxin oxidoreductase (NHFRBO), EC 1.7.1.14
   H+ + Nicotinamide adenine dinucleotide - reduced + 2 Nitric oxide -> H2O + Nitrous oxide + Nicotinamide adenine dinucleotide  (cytosol)
   Genes: norV [ECW_m2909] and norW [ECW_m2910]

11. Phenethylamine oxidase (PEAMNOpp), EC 1.4.3.4, 1.4.3.22, 1.4.3.21, 1.4.3.6
   H2O + O2 + Phenethylamine -> Hydrogen peroxide + Ammonium + Phenylacetaldehyde  (periplasm)
   Genes: tynA [ECW_m1520]

12. Tyramine:oxygen oxidoreductase(deaminating)(flavin-containing) (periplasm) (TYROXDApp), EC 1.4.3.4, 1.4.3.22, 1.4.9.2, 1.4.3.21, 1.4.99.4
   H2O + O2 + Tyramine -> 4-Hydroxyphenylacetaldehyde + Hydrogen peroxide + Ammonium  (periplasm)
   Genes: tynA [ECW_m1520]

13. Ureidoglycolate hydrolase (UGLYCH), EC 3.5.3.19, 3.5.1.116
   H2O + 2 H+ + (-)-Ureidoglycolate -> CO2 + Glyoxylate + 2 Ammonium  (cytosol)
   Genes: allA [ECW_m0577]

Genes: tynA, allB, cynS, napB, napA, napC, napG, napH, hmp, norV, norW, nrfA, nrfB, nrfC, nrfD, allA